CHSY1: innate immunity interactions
Curated in InnateDB. Organism: Homo sapiens.

- CHSY1 interacts with ELAVL1 (physical association; CHSY1 rna). anti bait coimmunoprecipitation, epithelial cell, cervical cell line, PMID 19322201